# Calsyntenin-2 (gene CLSTN2, UniProt Q9H4D0, HMDBP07635, locus 3q23); also called Alc-gamma, Alcadein-gamma

Organism: Homo sapiens
Location: Cell membrane; Golgi apparatus membrane; Endoplasmic reticulum membrane; Single-pass type I membrane protein (Potential)
General function: Involved in calcium ion binding
Specific function: May modulate calcium-mediated postsynaptic signals
Domains: Cadherin (PF00028)

## Associated metabolites
Calcium

## Gene Ontology
Component: cell part; membrane
Function: cation binding; metal ion binding; binding; ion binding; calcium ion binding
Process: homophilic cell adhesion; cell-cell adhesion; cell adhesion; cellular process

## References
PMID 14702039, PMID 15489334, PMID 16959974, PMID 16641997, PMID 12972431, PMID 15037614, PMID 12498782